SBML model, repository NIB-SI/skm-pss-adapters: output-no-genes (part 2 of 8)

- 9-cis-Violaxanthin: symbol s_9cisViolaxanthin_cyt_m; in cytoplasm
- Xanthoxin: symbol s_Xanthoxin_cyt_m; in cytoplasm
- NCED[AT1G30100,AT1G78390,AT3G14440,AT3G24220,AT4G18350,AT4G19170] [cytoplasm]: symbol s_NCED_cyt_pa
- ERF/EDF[AT1G04370,AT1G13260,AT1G25560,AT1G68840,AT2G44840,AT3G23220,AT3G23230,AT3G23240,AT3G25730,AT4G17500,AT5G43410,AT5G47220,AT5G61600]: symbol s_ERFEDF_nuc_pa
- ERF105[AT5G51190] [cytoplasm]: symbol s_ERF105_cyt_p
- ERF105[AT5G51190] [cytoplasm]: symbol s_ERF105_cyt_pa
- Glu: symbol s_Glu_cyt_m; in cytoplasm
- P5C: symbol s_P5C_cyt_m; in cytoplasm
- P5CS1[AT2G39800]: symbol s_P5CS1_cyt_pa
- Violaxanthin: symbol s_Violaxanthin_cyt_m; in cytoplasm
- Antheraxanthin: symbol s_Antheraxanthin_cyt_m; in cytoplasm
- VDE1[AT1G08550]: symbol s_VDE1_cyt_pa
- GER3[AT5G20630]: symbol s_GER3_cyt_p
- GER3|VPg: symbol s_GER3VPg_cyt_c; in cytoplasm
- LOX[AT1G17420,AT1G55020,AT1G67560,AT1G72520,AT3G22400,AT3G45140,SOTUB03G034620.1.1] [cytoplasm]: symbol s_LOX_cyt_p
- Proline accumulation: symbol s_Prolineaccumulation_cyt_pr; in cytoplasm
- PROC1[AT5G14800]: symbol s_PROC1_cyt_pa
- BA-CoA [cytoplasm]: symbol s_BACoA_cyt_m
- GRX480[AT1G28480] [nucleus]: symbol s_GRX480_nuc_p
- Thermotolerance: symbol s_Thermotolerance_cyt_pr; in cytoplasm
- WAK1[AT1G21250,AT1G21270] [cytoplasm]: symbol s_WAK1_cyt_p
- WAK1[AT1G21250,AT1G21270] [cytoplasm]: symbol s_WAK1_cyt_pa
- OG: symbol s_OG_cyt_m; in cytoplasm
- BA-CoA [peroxisome]: symbol s_BACoA_per_m
- BA [peroxisome]: symbol s_BA_per_m
- DHNAT2[AT5G48950]: symbol s_DHNAT2_per_pa
- ETP[AT3G18910,AT3G18980]: symbol s_ETP_cyt_p
- bZIP21[AT1G08320] [nucleus]: symbol s_bZIP21_nuc_p
- bZIP21[AT1G08320] [nucleus]: symbol s_bZIP21_nuc_pa
- L-arogenate [cytoplasm]: symbol s_Larogenate_cyt_m
- Tyr: symbol s_Tyr_cyt_m; in cytoplasm
- TYRAAT1,2[AT1G15710,AT5G34930]: symbol s_TYRAAT12_cyt_pa
- CLH[AT1G19670]: symbol s_CLH_cyt_pa
- IPT1,3,4,5,6,7,8[AT1G25410,AT1G68460,AT3G19160,AT3G23630,AT3G63110,AT4G24650,AT5G19040] [cytoplasm]: symbol s_IPT1345678_cyt_p
- MYB2[AT2G47190]: symbol s_MYB2_cyt_pa
- JR1[AT3G16470]: symbol s_JR1_cyt_pa
- CRT[AT1G08450,AT1G09210,AT1G56340] [cytoplasm]: symbol s_CRT_cyt_p
- CRT[AT1G08450,AT1G09210,AT1G56340] [cytoplasm]: symbol s_CRT_cyt_pa
- PR13[AT1G72260]: symbol s_PR13_cyt_pa
- NCED[AT1G30100,AT1G78390,AT3G14440,AT3G24220,AT4G18350,AT4G19170] [cytoplasm]: symbol s_NCED_cyt_p
- ATAF1[AT1G01720] [cytoplasm]: symbol s_ATAF1_cyt_pa
- VSP[AT5G24770,AT5G24780]: symbol s_VSP_cyt_pa
- ATAF1[AT1G01720] [nucleus]: symbol s_ATAF1_nuc_p
- Drought: symbol s_Drought_cyt_ab; in cytoplasm
- CTR[AT5G03730]: symbol s_CTR_cyt_pa
- PTP1a[SOTUB06G024510.1.1] [cytoplasm]: symbol s_PTP1a_cyt_p
- PTP1a[SOTUB06G024510.1.1] [cytoplasm]: symbol s_PTP1a_cyt_pa
- MKK1[SOTUB12G010200.1.1]: symbol s_MKK1_cyt_pa_1
- HSP26.5-MII[AT1G52560]: symbol s_HSP265MII_cyt_pa
- NAC92[AT5G39610] [nucleus]: symbol s_NAC92_nuc_p
- EIN3|NPR1 [nucleus]: symbol s_EIN3NPR1_nuc_ca
- EIN3(like)[AT2G27050,AT3G20770] [cytoplasm]: symbol s_EIN3like_cyt_p
- EIN3|NPR1 [cytoplasm]: symbol s_EIN3NPR1_cyt_c
- MPK4[AT4G01370] [cytoplasm]: symbol s_MPK4_cyt_p
- Zeaxanthin: symbol s_Zeaxanthin_cyt_m; in cytoplasm
- Stomatal closure [cytoplasm]: symbol s_Stomatalclosure_cyt_pr
- Stomatal closure [cytoplasm]: symbol s_Stomatalclosure_cyt_pra
- ZEP[AT5G67030,SOLYC02G090890.1.1,SOTUB02G031970.1.1]: symbol s_ZEP_cyt_pa
- CML[AT1G66410,AT3G01830,AT4G20780,SOTUB02G034770.1.1] [cytoplasm]: symbol s_CML_cyt_p
- ERF11[AT1G28370] [cytoplasm]: symbol s_ERF11_cyt_p
- HY5[AT5G11260] [cytoplasm]: symbol s_HY5_cyt_pa
- OSCA1.3[AT1G11960] [cytoplasm]: symbol s_OSCA13_cyt_p
- OSCA1.3[AT1G11960] [cytoplasm]: symbol s_OSCA13_cyt_pa
- β-Cryptoxanthin: symbol s_betaCryptoxanthin_cyt_m; in cytoplasm
- BETA-OHASE[AT1G31800,AT4G25700,AT5G52570]: symbol s_BETAOHASE_cyt_pa
- ERF11[AT1G28370] [cytoplasm]: symbol s_ERF11_cyt_pa
- WRKY17[AT2G24570]: symbol s_WRKY17_cyt_p
- OBE1|WRKY17: symbol s_OBE1WRKY17_cyt_ca; in cytoplasm
- EIN2[AT5G03280] [nucleus]: symbol s_EIN2_nuc_pa
- MTI20.11[AT5G57860]: symbol s_MTI2011_cyt_p
- MTI20.11|VPg: symbol s_MTI2011VPg_cyt_c; in cytoplasm
- LOX[AT1G17420,AT1G55020,AT1G67560,AT1G72520,AT3G22400,AT3G45140,SOTUB03G034620.1.1] [cytoplasm]: symbol s_LOX_cyt_pa
- TRX-H[AT1G45145,AT5G42980] [cytoplasm]: symbol s_TRXH_cyt_p
- CRT|ETR: symbol s_CRTETR_cyt_ca; in cytoplasm
- InsP4: symbol s_InsP4_cyt_m; in cytoplasm
- InsP5: symbol s_InsP5_cyt_m; in cytoplasm
- ITPK1[AT5G16760]: symbol s_ITPK1_cyt_pa
- GAPC2[AT1G13440]: symbol s_GAPC2_cyt_p
- GAPC2|VPg: symbol s_GAPC2VPg_cyt_c; in cytoplasm
- VISO[unknown]: symbol s_VISO_cyt_pa
- InsP6: symbol s_InsP6_cyt_m; in cytoplasm
- IPK1[AT5G42810]: symbol s_IPK1_cyt_pa
- ERF6[AT4G17490] [nucleus]: symbol s_ERF6_nuc_p
- WRKY11[AT4G31550]: symbol s_WRKY11_cyt_p
- OBE1|WRKY11: symbol s_OBE1WRKY11_cyt_ca; in cytoplasm
- RD29[AT5G52300,AT5G52310,SOTUB03G014340.1.1]: symbol s_RD29_cyt_pa
- CO|OBE1: symbol s_COOBE1_cyt_ca; in cytoplasm
- RBC[AT1G67090,AT5G38430,ATCG00490] [cytoplasm]: symbol s_RBC_cyt_pa
- COI1|RBC: symbol s_COI1RBC_cyt_ca; in cytoplasm
- CAU1[AT4G31120]: symbol s_CAU1_cyt_pa
- JAZ|RBC: symbol s_JAZRBC_cyt_ca; in cytoplasm
- BSK[AT1G01740,AT1G50990,AT1G63500,AT2G17090,AT3G09240,AT3G54030,AT4G00710,AT4G35230,AT5G01060,AT5G41260,AT5G46570,AT5G59010] [cytoplasm]: symbol s_BSK_cyt_p
- BSK[AT1G01740,AT1G50990,AT1G63500,AT2G17090,AT3G09240,AT3G54030,AT4G00710,AT4G35230,AT5G01060,AT5G41260,AT5G46570,AT5G59010] [cytoplasm]: symbol s_BSK_cyt_pa
- BAK1|BRI1: symbol s_BAK1BRI1_cyt_ca; in cytoplasm
- CDK[AT5G63610] [nucleus]: symbol s_CDK_nuc_pa
- RAP2-6[AT1G43160]: symbol s_RAP26_cyt_pa
- CDK|RAP2-6: symbol s_CDKRAP26_nuc_c; in nucleus
- RAP2-6|SNRK2: symbol s_RAP26SNRK2_cyt_c; in cytoplasm
- SARD1[AT1G73805] [cytoplasm]: symbol s_SARD1_cyt_pa
- MPK4,5[AT1G51660,AT3G21220] [cytoplasm]: symbol s_MPK45_cyt_p
- LHB1B1[AT2G34430]: symbol s_LHB1B1_cyt_p
- LHB1B1|VPg: symbol s_LHB1B1VPg_cyt_c; in cytoplasm
- MPK3,6[AT2G43790,AT3G45640] [cytoplasm]: symbol s_MPK36_cyt_p
- BZR2[AT1G19350] [nucleus]: symbol s_BZR2_nuc_p
- BZR2[AT1G19350] [nucleus]: symbol s_BZR2_nuc_pa
- BAK1[AT4G33430]: symbol s_BAK1_cyt_p
- CBP60G[AT5G26920] [cytoplasm]: symbol s_CBP60G_cyt_pa
- ACS[AT1G01480,AT2G22810,AT3G49700,AT3G61510,AT4G08040,AT4G11280,AT4G26200,AT4G37770,AT5G65800] [endoplasmic reticulum]: symbol s_ACS_er_pa
- SERK4[AT2G13790]: symbol s_SERK4_cyt_p
- Abscisic aldehyde: symbol s_Abscisicaldehyde_cyt_m; in cytoplasm
- AAO[AT1G04580,AT2G27150,AT5G20960] [cytoplasm]: symbol s_AAO_cyt_pa
- GB1[AT4G34460]: symbol s_GB1_cyt_p
- AT3G17020[AT3G17020]: symbol s_AT3G17020_cyt_p
- AT3G17020|VPg: symbol s_AT3G17020VPg_cyt_c; in cytoplasm
- Ca2+ [extracellular]: symbol s_Ca2_x_m
- ERF5[AT5G47230] [cytoplasm]: symbol s_ERF5_cyt_p
- ERF5[AT5G47230] [cytoplasm]: symbol s_ERF5_cyt_pa
- OSCA1[AT4G04340] [cytoplasm]: symbol s_OSCA1_cyt_pa
- ABA2[AT1G52340]: symbol s_ABA2_cyt_pa
- MVA: symbol s_MVA_cyt_m; in cytoplasm
- 5-phosphomevalonate: symbol s_5phosphomevalonate_cyt_m; in cytoplasm
- MVK[AT5G27450] [cytoplasm]: symbol s_MVK_cyt_pa
- ERF104[AT5G61600] [cytoplasm]: symbol s_ERF104_cyt_p
- ERF104[AT5G61600] [cytoplasm]: symbol s_ERF104_cyt_pa
- PUB13[AT3G46510]: symbol s_PUB13_cyt_p
- HEN1[AT4G20910] [cytoplasm]: symbol s_HEN1_cyt_pa
- HEN1[AT4G20910] [cytoplasm]: symbol s_HEN1_cyt_p
- HC-Pro [cytoplasm]: symbol s_HCPro_cyt_pa
- CRT|Ca2+: symbol s_CRTCa2_cyt_ca; in cytoplasm
- WRKY40[AT1G80840]: symbol s_WRKY40_cyt_p
- SAMS[AT1G02500,AT2G36880,AT3G17390,AT4G01850] [endoplasmic reticulum]: symbol s_SAMS_er_pa
- SAMS[AT1G02500,AT2G36880,AT3G17390,AT4G01850] [endoplasmic reticulum]: symbol s_SAMS_er_p
- WRKY60[AT2G25000]: symbol s_WRKY60_cyt_p
- SAHH[AT3G23810] [endoplasmic reticulum]: symbol s_SAHH_er_pa
- SAHH[AT3G23810] [endoplasmic reticulum]: symbol s_SAHH_er_p
- RAR1[AT5G51700]: symbol s_RAR1_cyt_p
- HSP90|RAR1|SGT1: symbol s_HSP90RAR1SGT1_cyt_ca; in cytoplasm
- MYC2[AT1G32640] [nucleus]: symbol s_MYC2_nuc_p
- IAA-Ala: symbol s_IAAAla_cyt_m; in cytoplasm
- IAR[AT1G51760,AT1G68100]: symbol s_IAR_cyt_pa
- IPA: symbol s_IPA_cyt_m; in cytoplasm
- TAA1[AT1G70560]: symbol s_TAA1_cyt_pa
- NUDT6[AT2G04450]: symbol s_NUDT6_cyt_p
- BRI1[AT4G39400] [cytoplasm]: symbol s_BRI1_cyt_p
- Brassinolide: symbol s_Brassinolide_cyt_m; in cytoplasm
- NUDT7[AT4G12720]: symbol s_NUDT7_cyt_p
- IAOx: symbol s_IAOx_cyt_m; in cytoplasm
- CYP79B2[AT4G39950]: symbol s_CYP79B2_cyt_pa
- IAOx N-oxide: symbol s_IAOxNoxide_cyt_m; in cytoplasm
- CYP83B1[AT4G31500]: symbol s_CYP83B1_cyt_pa
- MLO2[AT1G11310]: symbol s_MLO2_cyt_p
- IAN: symbol s_IAN_cyt_m; in cytoplasm
- NIT1[AT3G44310]: symbol s_NIT1_cyt_pa
- AMI1[AT1G08980]: symbol s_AMI1_cyt_pa
- MVK[AT5G27450] [cytoplasm]: symbol s_MVK_cyt_p
- BON1[AT5G61900]: symbol s_BON1_cyt_p
- ERF1[AT3G23240,AT4G17500,SOTUB12G018730.1.1] [cytoplasm]: symbol s_ERF1_cyt_p
- SARD1|TCP8: symbol s_SARD1TCP8_nuc_c; in nucleus
- BAP1[AT3G61190]: symbol s_BAP1_cyt_p
- TCP8|WRKY28: symbol s_TCP8WRKY28_nuc_c; in nucleus
- BAP2[AT2G45760]: symbol s_BAP2_cyt_p
- NGA1[AT2G46870]: symbol s_NGA1_cyt_pa
- ABA-GE: symbol s_ABAGE_cyt_m; in cytoplasm
- ABA [apoplast]: symbol s_ABA_ap_m
- BGLU18[AT1G52400] [endoplasmic reticulum]: symbol s_BGLU18_er_pa
- BGLU18[AT1G52400] [cytoplasm]: symbol s_BGLU18_cyt_p
- BGLU18[AT1G52400] [cytoplasm]: symbol s_BGLU18_cyt_pa
- 8′ OH-ABA: symbol s_8primeOHABA_cyt_m; in cytoplasm
- CYP707A3[AT5G45340]: symbol s_CYP707A3_cyt_pa
- PR5[AT1G75040] [cytoplasm]: symbol s_PR5_cyt_p
- PR5|VPg: symbol s_PR5VPg_cyt_c; in cytoplasm
- PSB33[AT1G71500]: symbol s_PSB33_cyt_p
- PSB33|VPg: symbol s_PSB33VPg_cyt_c; in cytoplasm
- AGO1,5,7,10|HC-Pro: symbol s_AGO15710HCPro_cyt_ca; in cytoplasm
- PUB15[AT5G42340]: symbol s_PUB15_cyt_pa
- Phaseic acid: symbol s_Phaseicacid_cyt_m; in cytoplasm
- SAGs[AT5G14930,AT5G45890] [nucleus]: symbol s_SAGs_nuc_p
- IsoChor-9-Glu: symbol s_IsoChor9Glu_cyt_m; in cytoplasm
- N-pyruvoyl-L-Glu: symbol s_NpyruvoylLGlu_cyt_m; in cytoplasm
- EPS1[AT5G67160]: symbol s_EPS1_cyt_pa
- PHYB[AT2G18790] [cytoplasm]: symbol s_PHYB_cyt_pa
- PHYB[AT2G18790] [cytoplasm]: symbol s_PHYB_cyt_p
- DPA: symbol s_DPA_cyt_m; in cytoplasm
- PAR[unknown]: symbol s_PAR_cyt_pa
- CRT|HC-Pro: symbol s_CRTHCPro_cyt_ca; in cytoplasm
- FKBP62[AT3G25230]: symbol s_FKBP62_cyt_p
- FKBP62|HSP90.1: symbol s_FKBP62HSP901_cyt_c; in cytoplasm
- PAB8[AT1G49760]: symbol s_PAB8_cyt_p
- PABP8|VPg: symbol s_PABP8VPg_cyt_c; in cytoplasm
- CIPK23[AT1G30270]: symbol s_CIPK23_cyt_p
- CBL1[AT4G17615]: symbol s_CBL1_cyt_p
- CBL1|CIPK23: symbol s_CBL1CIPK23_cyt_c; in cytoplasm
- OSCA1[AT4G04340] [cytoplasm]: symbol s_OSCA1_cyt_p
- CBL9[AT5G47100]: symbol s_CBL9_cyt_p
- CBL9|CIPK23: symbol s_CBL9CIPK23_cyt_c; in cytoplasm
- AREB/ABF[AT1G45249,AT1G49720,AT3G19290,AT4G34000] [nucleus]: symbol s_AREBABF_nuc_p
- IDD14[AT1G68130] [nucleus]: symbol s_IDD14_nuc_p
- ABF1|IDD14: symbol s_ABF1IDD14_nuc_c; in nucleus
- ABF2|IDD14: symbol s_ABF2IDD14_nuc_c; in nucleus
- IDD14[AT1G68130] [nucleolus]: symbol s_IDD14_nucl_p
- ABF3|IDD14: symbol s_ABF3IDD14_nucl_c; in nucleolus
- NIa-Pro: symbol s_NIaPro_cyt_p; in cytoplasm
- NIa-Pro|VPg: symbol s_NIaProVPg_cyt_c; in cytoplasm
- ABF4|IDD14: symbol s_ABF4IDD14_nuc_c; in nucleus
- NIb: symbol s_NIb_cyt_p; in cytoplasm
- NIb|VPg: symbol s_NIbVPg_cyt_c; in cytoplasm
- phospholipids [cytoplasm]: symbol s_phospholipids_cyt_m
- PA: symbol s_PA_cyt_m; in cytoplasm
- PLDALPHA1[AT3G15730]: symbol s_PLDALPHA1_cyt_pa
- ERF-VII[AT1G53910,AT1G72360,AT2G47520,AT3G14230,AT3G16770] [cytoplasm]: symbol s_ERFVII_cyt_p
- ERF-VII[AT1G53910,AT1G72360,AT2G47520,AT3G14230,AT3G16770] [cytoplasm]: symbol s_ERFVII_cyt_pa
- CP|VPg: symbol s_CPVPg_cyt_c; in cytoplasm
- FLS2[AT5G46330]: symbol s_FLS2_cyt_p
- HSFA1d[AT1G32330]: symbol s_HSFA1d_cyt_p
- PIF4[AT2G43010]: symbol s_PIF4_cyt_p
- HSFA1d|PIF4: symbol s_HSFA1dPIF4_cyt_c; in cytoplasm
- GSNO[AT5G43940]: symbol s_GSNO_cyt_pa
- MKS1[AT3G18690]: symbol s_MKS1_cyt_p
- MKS1|WRKY33: symbol s_MKS1WRKY33_cyt_ca; in cytoplasm
- PSAK[AT1G30380]: symbol s_PSAK_cyt_p
- CI|PSAK: symbol s_CIPSAK_cyt_ca; in cytoplasm
- PHYA[AT1G09570] [cytoplasm]: symbol s_PHYA_cyt_p
- PHYA[AT1G09570] [cytoplasm]: symbol s_PHYA_cyt_pa
- red light: symbol s_redlight_cyt_ab; in cytoplasm
- BAS1[AT3G11630]: symbol s_BAS1_cyt_p
- BAS1|VPg: symbol s_BAS1VPg_cyt_c; in cytoplasm
- MPK4,5[AT1G51660,AT3G21220] [cytoplasm]: symbol s_MPK45_cyt_pa
- RBC[AT1G67090,AT5G38430,ATCG00490] [cytoplasm]: symbol s_RBC_cyt_p
- RBCL|VPg: symbol s_RBCLVPg_cyt_c; in cytoplasm
- GA|GID1: symbol s_GAGID1_cyt_ca; in cytoplasm
- ABI4[AT2G40220] [cytoplasm]: symbol s_ABI4_cyt_p
- DELLA[AT1G14920,AT1G66350,AT2G01570,AT3G03450,AT5G17490] [cytoplasm]: symbol s_DELLA_cyt_p
- ABI4|RGL2 [cytoplasm]: symbol s_ABI4RGL2_cyt_c
- PSBP1[AT1G06680]: symbol s_PSBP1_cyt_p
- PSBP1|VPg: symbol s_PSBP1VPg_cyt_c; in cytoplasm
- PIF3,4[AT1G09530,SOTUB07G016670.1.1] [cytoplasm]: symbol s_PIF34_cyt_p
- IsoChor [cytoplasm]: symbol s_IsoChor_cyt_m
- PBS3[AT5G13320] [cytoplasm]: symbol s_PBS3_cyt_pa
- HY5[AT5G11260] [cytoplasm]: symbol s_HY5_cyt_p
- RCA[AT2G39730]: symbol s_RCA_cyt_p
- RCA|VPg: symbol s_RCAVPg_cyt_c; in cytoplasm
- ABI4[AT2G40220] [cytoplasm]: symbol s_ABI4_cyt_pa
- ABI5[AT2G36270]: symbol s_ABI5_cyt_p
- ABI4|RGL2 [cytoplasm]: symbol s_ABI4RGL2_cyt_ca
- MED37E[AT5G02500]: symbol s_MED37E_cyt_p
- MED37E|VPg: symbol s_MED37EVPg_cyt_c; in cytoplasm
- SLR1[LOC_OS06G03710]: symbol s_SLR1_cyt_pa
- ABI5|HY5 [cytoplasm]: symbol s_ABI5HY5_cyt_c
- IPP2[AT3G02780]: symbol s_IPP2_cyt_p
- IPP2|VPg: symbol s_IPP2VPg_cyt_c; in cytoplasm
- ABI5|HY5 [cytoplasm]: symbol s_ABI5HY5_cyt_ca
- NAC072[AT4G27410] [cytoplasm]: symbol s_NAC072_cyt_p
- ABCF1[AT5G60790]: symbol s_ABCF1_cyt_p
- ABCF1|VPg: symbol s_ABCF1VPg_cyt_c; in cytoplasm
- NAC019[AT1G52890] [cytoplasm]: symbol s_NAC019_cyt_p
- NAC055[AT3G15500] [cytoplasm]: symbol s_NAC055_cyt_p
- CLPR3[AT1G09130]: symbol s_CLPR3_cyt_p
- CLPR3|VPg: symbol s_CLPR3VPg_cyt_c; in cytoplasm
- ESP[AT1G54040]: symbol s_ESP_cyt_p
- ESP|WRKY53: symbol s_ESPWRKY53_cyt_ca; in cytoplasm
- XTH[AT5G57560,PGSC0003DMG402010918]: symbol s_XTH_nuc_p
- ACT[AT5G61160]: symbol s_ACT_nuc_p
- ORA59[AT1G06160] [nucleus]: symbol s_ORA59_nuc_g
- ACO[AT1G05010,AT1G12010,AT1G62380,AT1G77330,AT2G19590,SOTUB07G018820.1.1] [cytoplasm]: symbol s_ACO_cyt_p
- CYCD3-3[AT3G50070]: symbol s_CYCD33_nuc_p
- psbB[ATCG00680]: symbol s_psbB_cyt_p
- PSBB|VPg: symbol s_PSBBVPg_cyt_c; in cytoplasm
- MES10[AT3G50440]: symbol s_MES10_cyt_pa
- HSF[AT2G26150] [cytoplasm]: symbol s_HSF_cyt_p
- ORA59[AT1G06160] [cytoplasm]: symbol s_ORA59_cyt_pa
- oxIAA: symbol s_oxIAA_cyt_m; in cytoplasm
- DAO1[AT1G14130]: symbol s_DAO1_cyt_pa
- 6K2: symbol s_6K2_cyt_p; in cytoplasm
- 6K2|VPg: symbol s_6K2VPg_cyt_c; in cytoplasm
- AGO7[AT1G69440]: symbol s_AGO7_cyt_p
- MIR390[AT2G38325,AT5G58465] [cytoplasm]: symbol s_MIR390_cyt_mi
- RISC - miR390: symbol s_RISCmiR390_cyt_c; in cytoplasm
- CBL2[AT5G55990]: symbol s_CBL2_cyt_p
- CBL2|Ca2+: symbol s_CBL2Ca2_cyt_c; in cytoplasm
- UGT79B2[AT4G27560]: symbol s_UGT79B2_cyt_p
- DREB1B[AT4G25490]: symbol s_DREB1B_cyt_pa
- PORB[AT4G27440]: symbol s_PORB_cyt_p
- PORB|VPg: symbol s_PORBVPg_cyt_c; in cytoplasm
- UGT79B3[AT4G27570]: symbol s_UGT79B3_cyt_p
- CBL3[AT4G26570]: symbol s_CBL3_cyt_p
- CBL3|Ca2+: symbol s_CBL3Ca2_cyt_c; in cytoplasm
- PORA[AT5G54190]: symbol s_PORA_cyt_p
- PORA|VPg: symbol s_PORAVPg_cyt_c; in cytoplasm
- 12-OH-JA: symbol s_12OHJA_cyt_m; in cytoplasm
- WRKY70[AT3G56400] [cytoplasm]: symbol s_WRKY70_cyt_p
- DREB1D[AT5G51990]: symbol s_DREB1D_cyt_pa
- FBA8[AT3G52930]: symbol s_FBA8_cyt_p
- FBA8|VPg: symbol s_FBA8VPg_cyt_c; in cytoplasm
- EDS5[AT4G39030] [cytoplasm]: symbol s_EDS5_cyt_p
- GSTF9[AT2G30860]: symbol s_GSTF9_cyt_p
- GSTF9|VPg: symbol s_GSTF9VPg_cyt_c; in cytoplasm
- SRK2D[AT3G50500] [cytoplasm]: symbol s_SRK2D_cyt_pa
- SRK2D[AT3G50500] [cytoplasm]: symbol s_SRK2D_cyt_p
- SPCH[AT5G53210]: symbol s_SPCH_cyt_pa
- EDF2[AT1G68840]: symbol s_EDF2_cyt_p
- EDF2|HC-Pro: symbol s_EDF2HCPro_cyt_ca; in cytoplasm
- SRK2I[AT5G66880] [cytoplasm]: symbol s_SRK2I_cyt_pa
- SRK2I[AT5G66880] [cytoplasm]: symbol s_SRK2I_cyt_p
- HUP54[AT4G27450]: symbol s_HUP54_cyt_p
- HUP54|VPg: symbol s_HUP54VPg_cyt_c; in cytoplasm
- CML[AT1G66410,AT3G01830,AT4G20780,SOTUB02G034770.1.1] [cytoplasm]: symbol s_CML_cyt_pa
- CML|HC-Pro: symbol s_CMLHCPro_cyt_ca; in cytoplasm
- WRKY6,18[AT4G31800] [cytoplasm]: symbol s_WRKY618_cyt_p
- NPR1|WRKY18: symbol s_NPR1WRKY18_cyt_c; in cytoplasm
- EDS5[AT4G39030] [chloroplast]: symbol s_EDS5_chl_pa
- FMO1[AT1G19250]: symbol s_FMO1_cyt_p
- RBOHB [SOLYC03G117980.3.1]: symbol s_RBOHB_cyt_p
- ROP9[SOLYC03G114070.3.1]: symbol s_ROP9_cyt_p
- ROP9|SlRBOHB: symbol s_ROP9SlRBOHB_cyt_c; in cytoplasm
- CDK[AT5G63610] [nucleus]: symbol s_CDK_nuc_p
- CDK|NPR1: symbol s_CDKNPR1_cyt_c; in cytoplasm
- BZO1[AT1G65880]: symbol s_BZO1_cyt_pa
- NPF3.1[PGSC0003DMG400025395]: symbol s_NPF31_cyt_p
- CDF1[PGSC0003DMG400018408,SOLTU.DM.05G005140.1] [cytoplasm]: symbol s_CDF1_cyt_pa
- CDK|WRKY6,18: symbol s_CDKWRKY618_cyt_c; in cytoplasm
- ALD1[AT2G13810]: symbol s_ALD1_cyt_p
- CA [cytoplasm]: symbol s_CA_cyt_m
- CTS[AT4G39850] [peroxisome]: symbol s_CTS_per_pa
- PBS3[AT5G13320] [cytoplasm]: symbol s_PBS3_cyt_p
- VDAC2[AT5G67500]: symbol s_VDAC2_cyt_p
- VDAC2|VPg: symbol s_VDAC2VPg_cyt_c; in cytoplasm
- NR[NITRATE REDUCTASE]: symbol s_NR_cyt_p
- EDS1|MPK3|PAD4: symbol s_EDS1MPK3PAD4_cyt_ca; in cytoplasm
- Ca2+ [vacuole]: symbol s_Ca2_vac_m
- CAX1[AT2G38170]: symbol s_CAX1_cyt_pa
- CDK|TGA2,5,6: symbol s_CDKTGA256_cyt_c; in cytoplasm
- CAX3[AT3G51860]: symbol s_CAX3_cyt_pa
- PAD4[AT3G52430] [cytoplasm]: symbol s_PAD4_cyt_p
- SERPIN1[AT1G47710]: symbol s_SERPIN1_cyt_p
- SERPIN1|VPg: symbol s_SERPIN1VPg_cyt_c; in cytoplasm
- PIF3,4[AT1G09530,SOTUB07G016670.1.1] [nucleus]: symbol s_PIF34_nuc_pa
- PIF3,4[AT1G09530,SOTUB07G016670.1.1] [nucleus]: symbol s_PIF34_nuc_p
- BA [cytoplasm]: symbol s_BA_cyt_m
- ORE1SO2[SOLTU.DM.02G031550]: symbol s_ORE1SO2_cyt_p
- PSBR[AT1G79040]: symbol s_PSBR_cyt_p
- PSBR|VPg: symbol s_PSBRVPg_cyt_c; in cytoplasm
- JAZ[AT1G17380,AT1G19180,AT1G30135,AT1G48500,AT1G70700,AT1G72450,AT1G74950,AT2G34600,AT3G17860,AT3G43440,AT5G13220,AT5G20900] [cytoplasm]: symbol s_JAZ_cyt_pa
- JAZ[AT1G17380,AT1G19180,AT1G30135,AT1G48500,AT1G70700,AT1G72450,AT1G74950,AT2G34600,AT3G17860,AT3G43440,AT5G13220,AT5G20900] [cytoplasm]: symbol s_JAZ_cyt_p
- JAM[AT1G01260,AT2G46510,AT4G16430] [cytoplasm]: symbol s_JAM_cyt_pa
- BCCP1[AT5G16390]: symbol s_BCCP1_cyt_p
- BCCP1|VPg: symbol s_BCCP1VPg_cyt_c; in cytoplasm
- CIPK3[AT2G26980]: symbol s_CIPK3_cyt_p
- CBL2|CIPK3|Ca2+: symbol s_CBL2CIPK3Ca2_cyt_c; in cytoplasm
- LOX2|VPg: symbol s_LOX2VPg_cyt_c; in cytoplasm
- GRF6[AT5G10450]: symbol s_GRF6_cyt_p
- GRF6|VPg: symbol s_GRF6VPg_cyt_c; in cytoplasm
- CIPK9[AT1G01140]: symbol s_CIPK9_cyt_p
- CBL2|CIPK9|Ca2+: symbol s_CBL2CIPK9Ca2_cyt_c; in cytoplasm
- P1: symbol s_P1_cyt_p; in cytoplasm
- P1|VPg: symbol s_P1VPg_cyt_c; in cytoplasm
- CAC2[AT5G35360]: symbol s_CAC2_cyt_p
- CAC2|VPg: symbol s_CAC2VPg_cyt_c; in cytoplasm
- clpP1[ATCG00670]: symbol s_clpP1_cyt_p
- CLPP1|VPg: symbol s_CLPP1VPg_cyt_c; in cytoplasm
- JAM[AT1G01260,AT2G46510,AT4G16430] [cytoplasm]: symbol s_JAM_cyt_p
- MYC2[AT1G32640] [cytoplasm]: symbol s_MYC2_cyt_pa
- CIPK26[AT5G21326]: symbol s_CIPK26_cyt_p
- CBL2|CIPK26|Ca2+: symbol s_CBL2CIPK26Ca2_cyt_c; in cytoplasm
- GSTF2|VPg: symbol s_GSTF2VPg_cyt_c; in cytoplasm
- PEPR[AT1G17750,AT1G73080]: symbol s_PEPR_cyt_p
- MPPBETA[AT3G02090]: symbol s_MPPBETA_cyt_p
- MPPBETA|VPg: symbol s_MPPBETAVPg_cyt_c; in cytoplasm
- MYC3[AT5G46760]: symbol s_MYC3_cyt_pa
- FQR1[AT5G54500]: symbol s_FQR1_cyt_p
- FQR1|VPg: symbol s_FQR1VPg_cyt_c; in cytoplasm
- MYC4[AT4G17880]: symbol s_MYC4_cyt_pa
- NPR1[AT1G64280] [nucleus]: symbol s_NPR1_nuc_p
- TCP8,14,15[AT1G58100,AT1G69690,AT3G47620]: symbol s_TCP81415_nuc_pa
- CBL3|CIPK3|Ca2+: symbol s_CBL3CIPK3Ca2_cyt_c; in cytoplasm
- PEP[AT2G22000,AT5G09976,AT5G09978,AT5G09980,AT5G09990,AT5G64890,AT5G64900,AT5G64905]: symbol s_PEP_cyt_p
- PEPR1|PEP1: symbol s_PEPR1PEP1_cyt_c; in cytoplasm
- ATPC1[AT4G04640]: symbol s_ATPC1_cyt_p
- ATPC1|VPg: symbol s_ATPC1VPg_cyt_c; in cytoplasm
- CBL3|CIPK9|Ca2+: symbol s_CBL3CIPK9Ca2_cyt_c; in cytoplasm
- CBL3|CIPK26|Ca2+: symbol s_CBL3CIPK26Ca2_cyt_c; in cytoplasm
- BIK1|PEPR1|PEP1: symbol s_BIK1PEPR1PEP1_cyt_c; in cytoplasm
- PR-3 like[AT2G43590]: symbol s_PR3like_cyt_p
- PR-3|VPg: symbol s_PR3VPg_cyt_c; in cytoplasm
- cholesterol: symbol s_cholesterol_cyt_m; in cytoplasm
- PR1|cholesterol: symbol s_PR1cholesterol_cyt_c; in cytoplasm
- MYC3|NPR1: symbol s_MYC3NPR1_cyt_p; in cytoplasm
- MYC4|NPR1: symbol s_MYC4NPR1_cyt_p; in cytoplasm
- Phytophthora [cytoplasm]: symbol s_Phytophthora_cyt_abst
- Phytophthora [cytoplasm]: symbol s_Phytophthora_cyt_absta
- CBL2|CIPK3: symbol s_CBL2CIPK3_cyt_c; in cytoplasm
- Prep [cytoplasm]: symbol s_Prep_cyt_m
- PA[AT2G22250]: symbol s_PA_cyt_pa
- CPI8[SOTUB03G015970.1.1]: symbol s_CPI8_vac_pa
- TDX[AT3G17880]: symbol s_TDX_cyt_p
- HC-Pro|TDX: symbol s_HCProTDX_cyt_ca; in cytoplasm
- CBL2|CIPK9: symbol s_CBL2CIPK9_cyt_c; in cytoplasm
- MC[SOTUB06G030610.1.1]: symbol s_MC_cyt_pa
- P3 [cytoplasm]: symbol s_P3_cyt_p
- P3|RBC: symbol s_P3RBC_cyt_ca; in cytoplasm
- L-arogenate [chloroplast]: symbol s_Larogenate_chl_m
- ADT[AT1G08250,AT1G11790,AT2G27820,AT3G07630,AT3G44720,AT5G22630]: symbol s_ADT_chl_pa
- JAZ|MYC: symbol s_JAZMYC_nuc_ca; in nucleus
- ADH1[AT1G77120]: symbol s_ADH1_cyt_p
- CBL2|CIPK23: symbol s_CBL2CIPK23_cyt_c; in cytoplasm
- CYP73A5[AT2G30490]: symbol s_CYP73A5_cyt_pa
- potyvirus [cytoplasm]: symbol s_potyvirus_cyt_f
- CNGC2[AT5G15410] [cytoplasm]: symbol s_CNGC2_cyt_p
- CNGC2[AT5G15410] [cytoplasm]: symbol s_CNGC2_cyt_pa
- CBL2|CIPK26: symbol s_CBL2CIPK26_cyt_c; in cytoplasm
- CBL3|CIPK3: symbol s_CBL3CIPK3_cyt_c; in cytoplasm
- P3 [cytoplasm]: symbol s_P3_cyt_pa
- RBOH[AT1G09090,AT1G19230,AT1G64060,AT3G45810,AT4G11230,AT4G25090,AT5G07390,AT5G47910,AT5G51060,AT5G60010,SOTUB06G025550.1.1,SOTUB06G025580.1.1,SOTUB08G028720.1.1] [cytoplasm]: symbol s_RBOH_cyt_p
- CBL3|CIPK9: symbol s_CBL3CIPK9_cyt_c; in cytoplasm
- CP [cytoplasm]: symbol s_CP_cyt_pa
- GI[AT1G22770] [nucleus]: symbol s_GI_nuc_p
- GAI|GI: symbol s_GAIGI_nuc_c; in nucleus
- MSL[AT1G53470,AT1G58200,AT1G78610,AT2G17000,AT2G17010,AT3G14810,AT4G00290,AT5G10490,AT5G12080,AT5G19520] [cytoplasm]: symbol s_MSL_cyt_p
- MSL[AT1G53470,AT1G58200,AT1G78610,AT2G17000,AT2G17010,AT3G14810,AT4G00290,AT5G10490,AT5G12080,AT5G19520] [cytoplasm]: symbol s_MSL_cyt_pa
- CBL3|CIPK23: symbol s_CBL3CIPK23_cyt_c; in cytoplasm
- CI [cytoplasm]: symbol s_CI_cyt_pa
- GI[AT1G22770] [cytoplasm]: symbol s_GI_cyt_p
- GI|PIF4: symbol s_GIPIF4_cyt_c; in cytoplasm
- CBL3|CIPK26: symbol s_CBL3CIPK26_cyt_c; in cytoplasm
- FKBP42[AT3G21640]: symbol s_FKBP42_cyt_p
- FKBP42|HSP90: symbol s_FKBP42HSP90_cyt_c; in cytoplasm
- TIC56: symbol s_TIC56_cyt_p; in cytoplasm
- bHLH93[SOLTU.DM.02G007350]: symbol s_bHLH93_cyt_pa
- VPg [cytoplasm]: symbol s_VPg_cyt_pa
- miR168[AT4G19395,MIR168] [nucleus]: symbol s_miR168_nuc_nc
- ADR1[AT1G33560]: symbol s_ADR1_cyt_p
- DXR[AT5G62790]: symbol s_DXR_cyt_p
- PAB2[AT4G34110]: symbol s_PAB2_cyt_p
- PABP2|VPg: symbol s_PABP2VPg_cyt_c; in cytoplasm
- ADR1-L1[AT4G33300]: symbol s_ADR1L1_cyt_p
- PIF1[AT2G20180]: symbol s_PIF1_cyt_pa
- viral dsRNA: symbol s_viraldsRNA_cyt_mr; in cytoplasm
- ADR1-L2[AT5G04720]: symbol s_ADR1L2_cyt_p
- vsiRNA: symbol s_vsiRNA_cyt_mr; in cytoplasm
- DCL2,4[AT3G03300,AT5G20320]: symbol s_DCL24_cyt_pa
- PIF3,4[SOTUB01G039200.1.1]: symbol s_PIF34_cyt_p_1
- SP6A[SOLTU.DM.05G026370.1]: symbol s_SP6A_cyt_p
- PIF3-TOC1-SP6A complex: symbol s_PIF3TOC1SP6Acomplex_cyt_c; in cytoplasm
- SAMe [cytoplasm]: symbol s_SAMe_cyt_mr
- me-vsiRNA [cytoplasm]: symbol s_mevsiRNA_cyt_mr
- SAH: symbol s_SAH_cyt_m; in cytoplasm
- AGO1[AT1G48410] [cytoplasm]: symbol s_AGO1_cyt_mr
- me-vsiRNA [cytoplasm]: symbol s_mevsiRNA_cyt_pa
- RISC - vsiRNA [cytoplasm]: symbol s_RISCvsiRNA_cyt_ca
- PAB4[AT2G23350]: symbol s_PAB4_cyt_p
- PABP4|VPg: symbol s_PABP4VPg_cyt_c; in cytoplasm
- CAM1[AT5G37780]: symbol s_CAM1_cyt_p
- FKBP42|CAM: symbol s_FKBP42CAM_cyt_c; in cytoplasm
- ISPH[AT4G34350] [cytoplasm]: symbol s_ISPH_cyt_p
- CLAMT[AT4G36470]: symbol s_CLAMT_cyt_pa
- MPK7[SOTUB08G028940.1.1] [cytoplasm]: symbol s_MPK7_cyt_p
- MPK7[SOTUB08G028940.1.1] [cytoplasm]: symbol s_MPK7_cyt_pa
- HC-Pro|vsiRNA: symbol s_HCProvsiRNA_cyt_mr; in cytoplasm
- L-homo-cys: symbol s_Lhomocys_cyt_m; in cytoplasm
- SAHH[AT3G23810] [cytoplasm]: symbol s_SAHH_cyt_pa
- BN2[SOTUB04G034100.1.1] [cytoplasm]: symbol s_BN2_cyt_p
- ELF3[AT2G25930] [cytoplasm]: symbol s_ELF3_cyt_pa
- ELF3[AT2G25930] [cytoplasm]: symbol s_ELF3_cyt_p
- miR168[AT4G19395,MIR168] [cytoplasm]: symbol s_miR168_cyt_mi
- BN2[SOTUB04G034100.1.1] [cytoplasm]: symbol s_BN2_cyt_pa
- MS[AT3G03780,AT5G17920]: symbol s_MS_cyt_pa
- GA20ox[AT1G44090,AT1G60980,AT4G25420,AT5G07200,AT5G51810,SOTUB01G031210.1.1,SOTUB03G007160.1.1,SOTUB09G017710.1.1,SOTUB10G011620.1.1,SOTUB11G029030.1.1] [cytoplasm]: symbol s_GA20ox_cyt_p
- PHOR1[SOTUB04G023130.1.1]: symbol s_PHOR1_cyt_pa
- MKK2[AT4G29810] [cytoplasm]: symbol s_MKK2_cyt_p
- MKK2[AT4G29810] [cytoplasm]: symbol s_MKK2_cyt_pa
- ET|ETR: symbol s_ETETR_cyt_ca; in cytoplasm
- CIPK1[AT3G17510]: symbol s_CIPK1_cyt_p
- CBL1|CIPK1: symbol s_CBL1CIPK1_cyt_c; in cytoplasm
- Photosynthesis [chloroplast]: symbol s_Photosynthesis_chl_pra
- Photosynthesis [cytoplasm]: symbol s_Photosynthesis_cyt_pra
- Photosynthesis [cytoplasm]: symbol s_Photosynthesis_cyt_pr
- CO2-deficiency [cytoplasm]: symbol s_CO2deficiency_cyt_pra
- CBL9|CIPK1: symbol s_CBL9CIPK1_cyt_c; in cytoplasm
- CBL4[AT5G24270]: symbol s_CBL4_cyt_pa
- CIPK24[AT5G35410]: symbol s_CIPK24_cyt_pa

Reactions
1. rx00662 (non-covalent binding): VPg [cytoplasm] (s_VPg_cyt_p) + TUBA2[AT1G50010] => TUA2|VPg
   note:To gain insights about the interaction between potyviral NIa and the host cell during infection, we constructed Tobacco etch virus (TEV, genus Potyvirus) infectious clones in which the VPg or the NIaPro domains of NIa were tagged with the affinity polypeptide Twin-Strep-tag and identified the host proteins targeted by the viral proteins by affinity purification followed by mass spectrometry analysis (AP-MS).
2. rx00439 (non-covalent binding): TCP8[AT1G58100] + NAC019[AT1G52890] [nucleus] => NAC019|TCP8
   note:We also detected strong interactions between TCP8 and SAR deficient 1 (SARD1), WRKY family transcription factor 28 (WRKY28), NAC (NAM/ATAF1,ATAF2/CUC2) family transcription factor 019 (NAC019)
3. rx00209: (nothing) => OPR[AT1G76680,AT1G76690,AT2G06050]
   modifier: TGA2,5,6[AT3G12250,AT5G06950,AT5G06960]
4. rx00653: (nothing) => AGO1[AT1G48410] [nucleus]
   modifier: miR168[AT4G19395,MIR168] [cytoplasm] (s_miR168_cyt_pa)
   note:Moreover, we show that in virus-infected plants the elevated level of miR168 is associated with the induced AGO1 mRNA expression but reduced AGO1 protein accumulation [...].
5. rx00441: (nothing) => FKBP65[AT5G48570]
   modifier: ORA59[AT1G06160] [nucleus] (s_ORA59_nuc_pa)
   note:Gene expression, VIGS, and ChIP analysis led to the identification of direct target genes of ORA59, ERF1, ROF2/FKBP65, UTR1, BGLU30/DIN2 as ACC-responsive genes, and CYP81F4, DR4, and ERF016 as MeJA-responsive genes.
6. rx00240: (nothing) => ICS[AT1G18870,AT1G74710]
   modifier: EIN3(like)[AT2G27050,AT3G20770] [nucleus] (s_EIN3like_nuc_pa)
7. rx00379 (biochemical reaction): tZ-ribotide => DZ-ribotide
   KEGG map00908
8. rx00442 (biochemical reaction): IAA-Leu => IAA [cytoplasm]
   modifier: ILR1[AT3G02875]
   note:hemical details of IAA homeostasis.Several enzymes hydrolyse IAA–amino acid conjugates to free IAA: IAA–LEUCINE RESISTANT1 (ILR1; Bartel and Fink, 1995), ILR1 homologues, ILR1-LIKE1 (ILL1), ILL2 (Bartel and Fink, 1995; LeClere et al., 2002), IAA–ALANINE RESISTANT3 (IAR3), ILL3, and ILL5 (Davies et al., 1999).
9. rx00574: (nothing) => HSF[AT2G26150] [cytoplasm] (s_HSF_cyt_pa)
   modifier: Heat
   note:the temperature regulation of HSFA2 translation was dependent on the structure of a hairpin in the 3′UTR
10. rx00088 (biochemical reaction): EDS1|PAD4 => EDS1|PAD4
   modifier: NPR1[AT1G64280] [nucleus] (s_NPR1_nuc_pa)
11. rx00728 (biochemical reaction): InsP7 => InsP8
   modifier: VIH1[AT5G15070]
   KEGG at5g15070
   note: InsP7 is further pyrophosphorylated by VIH1/2 to produce InsP8
12. rx00089 (biochemical reaction): EDS1|PAD4 => EDS1|PAD4
   modifier: MPK4[AT4G01370] [cytoplasm] (s_MPK4_cyt_pa)
13. rx00333 (biochemical reaction): cZ-riboside => cZ-ribotide
   modifier: ADK[AT3G09820,AT5G03300]
   note:ADK is in fact phosphorylating CK ribosides. [...] All of the CK ribosides analyzed (iPR, ZR, cZR, and dihydrozeatin riboside [DZR]) showed significant accumulation in both sADK and amiADK plants.